# (2E,6E)-farnesyl-diphosphate:isopentenyl-diphosphate farnesyltranstransferase (adding 7 isopentenyl units)
KEGG reaction R09249

[Equation]
trans,trans-Farnesyl diphosphate + 7 Isopentenyl diphosphate <=> all-trans-Decaprenyl diphosphate + 7 Diphosphate

[Compounds]
Diphosphate (C00013, H4P2O7)
Isopentenyl diphosphate (C00129, C5H12O7P2)
trans,trans-Farnesyl diphosphate (C00448, C15H28O7P2)
all-trans-Decaprenyl diphosphate (C17432, C50H84O7P2)

[Pathways]
Terpenoid backbone biosynthesis (map00900)
Biosynthesis of secondary metabolites (map01110)

[Enzymes]
all-trans-decaprenyl-diphosphate synthase (EC 2.5.1.91)

[Orthologs]
decaprenyl-diphosphate synthase subunit 1 (PDSS1, K12504): human PDSS1
decaprenyl-diphosphate synthase subunit 2 (PDSS2, K12505): human PDSS2

[Comment]
Reaction class
RC00279  C00129_C17432

[Cross-references]
RHEA: 27805
